ModelSEED model template for microbial. Each reaction is followed by the functional roles that bring it into a model.

NH3 + 2-Oxoglutarate <=> H2O + 4-Oxoglutaramate (rxn00201; gapfilling)
2-Oxoglutarate + L-Histidine <=> L-Glutamate + Imidazole pyruvate (rxn00862; conditional)
L-Glutamate + Formamide => H2O + N-Formimino-L-glutamate (rxn01639; conditional)
  requires: Formiminoglutamase (EC 3.5.3.8)
H2O + N-Formimino-L-glutamate <=> NH3 + N-Formyl-L-glutamate (rxn01640; conditional)
  requires: Formiminoglutamic iminohydrolase (EC 3.5.3.13)
ATP + H+ + PRPP => PPi + Phosphoribosyl-ATP (rxn00789; conditional)
  requires: ATP phosphoribosyltransferase (EC 2.4.2.17) OR (ATP phosphoribosyltransferase regulatory subunit (EC 2.4.2.17) AND ATP phosphoribosyltransferase catalytic subunit (EC 2.4.2.17))
H2O + Phosphoribosyl-ATP => PPi + 2 H+ + Phosphoribosyl-AMP (rxn02834; conditional)
  requires: (Phosphoribosyl-ATP pyrophosphatase (EC 3.6.1.31) AND Phosphoribosyl-AMP cyclohydrolase (EC 3.5.4.19)) OR phosphoribosyl-ATP diphosphatase (EC 3.6.1.31)
H2O + Phosphoribosyl-AMP <=> phosphoribosylformiminoaicar-phosphate (rxn02835; conditional)
  requires: Phosphoribosyl-ATP pyrophosphatase (EC 3.6.1.31) AND Phosphoribosyl-AMP cyclohydrolase (EC 3.5.4.19)
phosphoribosylformiminoaicar-phosphate <=> phosphoribulosylformimino-AICAR-phosphate (rxn03175; conditional)
  requires: Phosphoribosylformimino-5-aminoimidazole carboxamide ribotide isomerase (EC 5.3.1.16) OR 1-(5-phosphoribosyl)-5-[(5-phosphoribosylamino)methylideneamino]imidazole-4-carboxamide isomerase (EC 5.3.1.16)
L-Glutamine + phosphoribulosylformimino-AICAR-phosphate => L-Glutamate + D-erythro-imidazol-glycerol-phosphate + AICAR (rxn03135; conditional)
  requires: Imidazole glycerol phosphate synthase amidotransferase subunit (EC 2.4.2.-) AND Imidazole glycerol phosphate synthase cyclase subunit (EC 4.1.3.-)
D-erythro-imidazol-glycerol-phosphate => H2O + imidazole acetol-phosphate (rxn02473; conditional)
  requires: Imidazoleglycerol-phosphate dehydratase (EC 4.2.1.19)
2-Oxoglutarate + L-histidinol-phosphate <=> L-Glutamate + imidazole acetol-phosphate (rxn02320; conditional)
  requires: Biosynthetic Aromatic amino acid aminotransferase beta (EC 2.6.1.57) AND Histidinol-phosphate aminotransferase (EC 2.6.1.9)
S-Adenosyl-homocysteine + H+ + 1-Methylhistidine <=> S-Adenosyl-L-methionine + L-Histidine (rxn00860; conditional)
2 H+ + L-Histidine <=> CO2 + Histamine (rxn00866; conditional)
  requires: histidine decarboxylase (EC 4.1.1.22)
H2O + O2 + Histamine <=> NH3 + H2O2 + H+ + Imidazole acetaldehyde (rxn01550; conditional)
H2O + NAD + Imidazole acetaldehyde => NADH + H+ + 4-Imidazoleacetate (rxn02853; conditional)
  requires: Aldehyde dehydrogenase (EC 1.2.1.3)
NADH + O2 + 4-Imidazoleacetate <=> H2O + NAD + Imidazolone acetate (rxn02854; conditional)
N-Formimino-L-aspartate <=> H2O + Imidazolone acetate (rxn02942; conditional)
H2O + N-Formimino-L-aspartate <=> NH3 + N-Formyl-L-aspartate (rxn02282; conditional)
S-Adenosyl-L-methionine + Carnosine <=> S-Adenosyl-homocysteine + H+ + Anserine (rxn01546; conditional)
H2O + 4-Imidazolone-5-propanoate => N-Formimino-L-glutamate (rxn01642; conditional)
  requires: Imidazolonepropionase (EC 3.5.2.7)
4-Imidazolone-5-propanoate <=> H2O + Urocanate (rxn02085; conditional)
  requires: Urocanate hydratase (EC 4.2.1.49)
L-Histidine => NH3 + Urocanate (rxn00867; conditional)
  requires: Histidine ammonia-lyase (EC 4.3.1.3)
H2O + H+ + L-histidinol-phosphate => Phosphate + L-Histidinol (rxn02160; conditional)
  requires: Histidinol-phosphatase [alternative form] (EC 3.1.3.15) OR Histidinol-phosphatase (EC 3.1.3.15)
NAD + L-Histidinol <=> NADH + 3 H+ + L-Histidinal (rxn02159; conditional)
  requires: Histidinol dehydrogenase (EC 1.1.1.23) OR histidinol dehydrogenase (EC 1.1.1.23)
H2O + NAD + L-Histidinal => NADH + 3 H+ + L-Histidine (rxn00863; conditional)
  requires: Histidinol dehydrogenase (EC 1.1.1.23) OR histidinol dehydrogenase (EC 1.1.1.23)
Ergothioneine <=> (CH3)3N + Thiourocanic acid (rxn03331; gapfilling)
H2O + 4-Imidazolone-5-propanoate <=> Formylisoglutamine (rxn11596; gapfilling)
H2O2 + Hydantoin-propionate <=> H2O + O2 + 4-Imidazolone-5-propanoate (rxn14394; conditional)
H2O + Hydantoin-propionate <=> H+ + N-Carbamyl-L-glutamate (rxn03329; gapfilling)
CO2 + NH3 + L-Glutamate <=> H2O + 2 H+ + N-Carbamyl-L-glutamate (rxn00188; conditional)
Acetyl-CoA + Histamine <=> CoA + 2 H+ + 4-(beta-Acetylaminoethyl)imidazole (rxn01551; conditional)
S-Adenosyl-L-methionine + Histamine <=> S-Adenosyl-homocysteine + H+ + 3-Methylhistamine (rxn01554; conditional)
H2O + O2 + 3-Methylhistamine <=> NH3 + H2O2 + Methylimidazoleacetaldehyde (rxn03195; conditional)
H2O + NAD + Methylimidazoleacetaldehyde <=> NADH + 3 H+ + Methylimidazoleacetate (rxn03400; conditional)
H2O + ATP + PRPP + 4-Imidazoleacetate <=> ADP + Phosphate + PPi + 1-(5-Phosphoribosyl)imidazole-4-acetate (rxn02855; conditional)
H2O + 1-(5-Phosphoribosyl)imidazole-4-acetate <=> Phosphate + (1-Ribosylimidazole)-4-acetate (rxn03090; gapfilling)
H+ + Imidazole pyruvate <=> CO2 + Imidazole acetaldehyde (rxn03328; gapfilling)
NADH + 2 H+ + Imidazole pyruvate <=> NAD + Imidazole lactate (rxn03330; gapfilling)

The pathway above is Histidine metabolism.